Golgi-resident PAP phosphatase
KEGG ortholog K15759
Symbol: IMPAD1, IMPA3
EC: 3.1.3.7

Reactions catalysed:
- Adenosine 3',5'-bisphosphate + H2O <=> AMP + Orthophosphate (R00188)
- 3'-Phosphoadenylyl sulfate + H2O <=> Adenylyl sulfate + Orthophosphate (R00508)

Pathways:
- Sulfur metabolism (map00920)
- Metabolic pathways (map01100)
- Biosynthesis of secondary metabolites (map01110)
- Microbial metabolism in diverse environments (map01120)
- Phosphatidylinositol signaling system (map04070)

Diseases:
- Chondrodysplasia with joint dislocations, GPAPP type (H02306)

Functional classification:
- Enzymes > 3. Hydrolases > 3.1  Acting on ester bonds > 3.1.3  Phosphoric-monoester hydrolases > 3.1.3.7  3'(2'),5'-bisphosphate nucleotidase

Genes in model organisms:
- Homo sapiens (human): BPNT2
- Mus musculus (house mouse): Bpnt2
- Drosophila melanogaster (fruit fly): CG15743
- Caenorhabditis elegans (nematode): gpap-1
- Rattus norvegicus (rat): Bpnt2
- Danio rerio (zebrafish): bpnt2

Cross-references:
- GO: 0008441

References:
- Vissers LE et al. Chondrodysplasia and abnormal joint development associated with mutations in IMPAD1, encoding the Golgi-resident nucleotide phosphatase, gPAPP. Am J Hum Genet 88:608-15 (2011) doi:10.1016/j.ajhg.2011.04.002
- Caldwell KK et al. Identification of mitogen-activated protein kinase docking sites in enzymes that metabolize phosphatidylinositols and inositol phosphates. Cell Commun Signal 4:2 (2006) doi:10.1186/1478-811X-4-2
